MNXR160144: Oxo arginine transport via ABC system periplasm

Reaction: 5-guanidino-2-oxopentanoate (MNXM1037) [side 1] + H(+) (MNXM1) [side 1] + ADP (MNXM40333) [side 1] + phosphate (MNXM9) [side 1] = 5-guanidino-2-oxopentanoate (MNXM1037) [side 2] + ATP (MNXM3) [side 1] + H2O (WATER) [side 1]
Mass and charge balanced. Transport between compartments.
Compounds:
- 5-guanidino-2-oxopentanoate (MNXM1037; chebi:58489), C6H11N3O3, charge 0, SMILES NC(=[NH2+])NCCCC(=O)C(=O)[O-]
- H(+) (MNXM1; mnx:PROTON), H, charge 1, SMILES [H+]
- ADP (MNXM40333; chebi:456216), C10H12N5O10P2, charge -3, SMILES NC1=NC=NC2=C1N=CN2[C@@H]1O[C@H](COP(=O)([O-])OP(=O)([O-])[O-])[C@@H](O)[C@H]1O
- phosphate (MNXM9; chebi:43474), HO4P, charge -2, SMILES [H]OP(=O)([O-])[O-]
- ATP (MNXM3; chebi:30616), C10H12N5O13P3, charge -4, SMILES NC1=NC=NC2=C1N=CN2[C@@H]1O[C@H](COP(=O)([O-])OP(=O)([O-])OP(=O)([O-])[O-])[C@@H](O)[C@H]1O
- H2O (WATER; mnx:WATER), H2O, charge 0, SMILES [H]O[H]

The same reaction in each source database:
- BiGG OARGabcpp (Oxo arginine transport via ABC system periplasm): ADP C10H12N5O10P2 [cytosol] + H+ [cytosol] + Phosphate [cytosol] + 2-Oxoarginine [cytosol] = ATP C10H12N5O13P3 [cytosol] + H2O H2O [cytosol] + 2-Oxoarginine [periplasm]
